Possible Homo sapiens genes, matched automatically to the figure's text: CLOCK, BMAL1, SIRT1, SIRT6, SIRT3, NPAS2, VIPR2, GPR176, MTOR, PER2, ME2
Possible Mus musculus genes, matched automatically to the figure's text: Clock, Bmal1, Sirt1, Sirt6, Sirt3, Npas2, Vipr2, Gpr176, Mtor, Per2, Me2

Caption: Circadian metabolites have pleiotropic mechanisms by which to maintain cellular rhythmicity. Metabolites are an essential part of the cellular circadian clock, and function intracellularly in a variety of ways, from direct metabolic pathway activation to mitochondrial and nuclear events.
Paper: Circadian Metabolomics in Time and Space. Kenneth A. Dyar, et al. Front Neurosci. 2017;11:369. PMC5504240, F1
Pathway figure: Circadian metabolites have pleiotropic mechanisms by which to maintain cellular rhythmicity
